MPO
Type: protein
Organism: Homo sapiens
Identifier: P05164
Protein name: Myeloperoxidase

Targets:
1. MPO up-regulates the activity of MPO-ANCA (complex) by binding. PMID 15972951
2. MPO down-regulates the activity of APOA1 by oxidation. PMID 20043647